Biosynthetic pathway of L-histidine
The Role of Gene Elongation in the Evolution of Histidine Biosynthetic Genes. Sara Del Duca, et al. Microorganisms. 2020 May;8(5):732. PMC7284861, F2

Biosynthetic pathway of L-histidine. Representation adapted from Kulis-Horn et al. [] and Alifano et al. [].
